CAP2: innate immunity interactions
Curated in InnateDB. Organism: Homo sapiens.

- CAP2 interacts with ACTB (physical association). two hybrid, PMID 25416956
- CAP2 interacts with ACTG1 (physical association). affinity chromatography technology, PMID 8761950; two hybrid, PMID 25416956